Network: Loss of RASSF1 to RAS-RASSF1 signaling pathway
KEGG network element N00097, Homo sapiens
Type: Variant

## Definition
RAS // (RASSF1*+RASSF5) // STK4

## Steps
Step 1: RAS (HRAS, KRAS, NRAS) has lost its interaction with (RASSF1*+RASSF5).
Step 2: (RASSF1*+RASSF5) has lost its interaction with STK4.

## Variants
11186v1 (RASSF1*)  RASSF1 loss

## Genes
HRAS; HRas proto-oncogene, GTPase (GeneID 3265)
KRAS; KRAS proto-oncogene, GTPase (GeneID 3845)
NRAS; NRAS proto-oncogene, GTPase (GeneID 4893)
RASSF1; Ras association domain family member 1 (GeneID 11186)
RASSF5; Ras association domain family member 5 (GeneID 83593)
STK4; serine/threonine kinase 4 (GeneID 6789)

## Network maps
Non-small cell lung cancer (nt06266)
Other RAS signaling (cancer) (nt06213)

## Pathways
Non-small cell lung cancer (hsa05223)

## Diseases
Non-small cell lung cancer (H00014)

## References
Aviel-Ronen S et al. K-ras mutations in non-small-cell lung carcinoma: a review. Clin Lung Cancer 8:30-8 (2006) doi:10.3816/CLC.2006.n.030
Pfeifer GP and Dammann R. Methylation of the tumor suppressor gene RASSF1A in human tumors. Biochemistry (Mosc) 70:576-83 (2005) doi:10.1007/s10541-005-0151-y
